MNXR167430: reaction in the MetaNetX namespace

Reaction: 2 hexadecanoyl-CoA + hexadecane-1,2-diol = 1,2-O,O-dihexadecanoyl-1,2-hexadecanediol + 2 CoA
Mass and charge balanced.

The same reaction in each source database:
- Rhea 38211: hexadecane-1,2-diol + 2 hexadecanoyl-CoA = 1,2-O,O-dihexadecanoyl-1,2-hexadecanediol + 2 CoA
